MNXR130535: phosphodiesterase I

Reaction: p-nitrophenyl phenyl phosphonate (MNXM165058) + H2O (WATER) = methylphosphonate (MNXM19346) + 4-nitrophenol (MNXM526)
Not balanced or not checked.
EC numbers: 3.1.4.1 (phosphodiesterase I)

The same reaction in each source database:
- SABIO-RK 11482: H2O + 4-Nitrophenyl phenyl phosphonate = p-Nitrophenol + Methyl phosphonate
